MNXR160969: Phospholipase A2 (16:1(9Z)/20:5(5Z,8Z,11Z,14Z,17Z)) (phosphatidylethanolamine)

Reaction: Phosphatidylethanolamine(16:1(9Z)/20:5(5Z,8Z,11Z,14Z,17Z)) (MNXM1093863) + H2O (WATER) = a 1-acyl-sn-glycero-3-phosphoethanolamine (n-C16:1) (MNXM6601) + (5Z,8Z,11Z,14Z,17Z)-eicosapentaenoate (MNXM727959)
Not balanced or not checked.
Compounds:
- Phosphatidylethanolamine(16:1(9Z)/20:5(5Z,8Z,11Z,14Z,17Z)) (MNXM1093863; biggM:pe1619Z205n3)
- H2O (WATER; mnx:WATER), H2O, charge 0, SMILES [H]O[H]
- a 1-acyl-sn-glycero-3-phosphoethanolamine (n-C16:1) (MNXM6601; metacycM:CPD0-2151), C21H42NO7P, charge 0, SMILES CCCCCCCCC=CCCCCCC(=O)OC[C@@H](O)COP(=O)([O-])OCC[NH3+]
- (5Z,8Z,11Z,14Z,17Z)-eicosapentaenoate (MNXM727959; chebi:58562), C20H29O2, charge -1, SMILES CC/C=C\C/C=C\C/C=C\C/C=C\C/C=C\CCCC(=O)[O-]

The same reaction in each source database:
- BiGG PLA2PE_HDE_EPA_c (Phospholipase A2 (16:1(9Z)/20:5(5Z,8Z,11Z,14Z,17Z)) (phosphatidylethanolamine)): H+ + Timnodonic acid C20:5, n-3 + 1-Acyl-sn-glycero-3-phosphoethanolamine (n-C16:1) = H2O H2O + Phosphatidylethanolamine(16:1(9Z)/20:5(5Z,8Z,11Z,14Z,17Z))
